A pathway in Danio rerio.

How the pathway is wired (the order is not curated; it follows the arrows of the diagram):
1. smad1 leads to BAMBI (bambia)
2. BAMBI (bambia) inhibits acvr2b (or30bw1)
3. stat1 (stat1a) leads to smad7
4. ube2d1 (ube2d1b) inhibits smad2
5. gata5 / fau leads to sox32 / cas
6. stat3 -- NODAL genes
7. NODAL genes -- NODAL genes
8. NODAL genes leads to NODAL genes
9. flh (noto) leads to ntl (tbxta)
10. ntl (tbxta) leads to flh (noto)
11. ntl (tbxta) inhibits tbx16 / spt
12. tbx16 / spt leads to myoD (myod1)
13. tbx16 / spt leads to pcdh8 / papc (pcdh8.1)
14. myoD (myod1) leads to mesoderm (dashed line)

Also drawn, without a connecting line: lft1 / antivin; lft1 / antivin (rtn1b); sqt / foxa3 / ndr1 (vamp2); cyc / foxa /ndr2; sqt / foxa3 / ndr1 (si:dkey-174m14.3); sqt / foxa3 / ndr1; cyc / foxa /ndr2 (tagln); lft2; lft2 (rpe65a); oep (pdcb); acvr2a (sult2st1); acvr1b / TARAMA (acvr1ba); oep (hoxd12a); oep (hoxc6a); NFkB2; smad2; smad3a; smad4; smad5 (puf60b); lft2 (ctsc); smad3b; smad5 (tbc1d23); p300 - similar (ep300b); bon / mixer (mylka); p300 - similar (cited4a); ERK2 / mapk1; bon / mixer (slc6a1b); sox32 / cas (si:ch211-197h24.6); p300a - Dr.67573; Ras; p300b - Dr.162298 (ep300b); smad2 (ptprna); p300; smad2 (slc52a2); smad5 (insl3); Foxh1 / sur; p300 - Dr.161135; smad2 (sri); smad5; Foxh1 / sur (wu:fd14c10); p300 - pred. (cited1); smad2 (rpl31); smad5 (dap); Foxh1 / sur (wu:fj65c01); tcfl1a (tcf7l1a); tcfl1b (tcf7l1b); lef1; tcf7/tcf1; runx2a/cbfa1; runx2b/cbfa1; cat (plp1b); runx2b/cbfa3; cyc / foxa / ndr2; bon / mixer (mixl1); cldnd (atp6v1h); cyc / foxa / ndr2 (serinc2); smad4 (smad4a); CBP / crebbp; dlx1a (hbba1); cyc / foxa / ndr2 (naca); sox32 / cas (zgc:136254); men1 (hmgb1a); jun; lft1 / antivin (mpz); junb (junba); neurog1 (guk1b); junbl (junbb); neurog1 (or30bt4); axial / FOXA2; foxh1 / sur; neurog1 (erh); lim1 / lhx1a; snip1; skiB; neurog1 (shha); bhik (psmb9b); myoD (myod1); cdx4; vox; vent (ventx); pax6a; ved; MITFa

Members (97): slc52a2, smad3b, taf5l, sox32, myod1, ved, tbxta, mitfa, hoxd12a, lef1, stat1a, junbb, ctsc, dharma, sri, tcf7l1b, bambia, smurf1, nfkb1, hoxc6a, smad5, pdcb, zgc:136254, foxa2, runx2b, Foxh1 / sur, hbba1, lft2, smad2, tcf7, cited1, smad4a, ep300b, pax6a, tbc1d23, acvr1ba, sox17, tagln, ndr2, or30bt4, nfkb2, smad6a, vamp2, mapk1, psmb9b, cdx4, tbx16, p300 - Dr.161135, shha, tcf7l1a, puf60b, hmgb1a, mpz, rpe65a, mylka, naca, jun, foxg1a, smad4, smad1, erh, guk1b, smad3a, plp1b, junba, stat3, pcdh8.1, skib, serinc2, noto, atp6v1h, smad7, runx2a, insl3, ube2d1b, lhx1a, slc6a1b, snip1, wu:fj65c01, tgif1, cited4a, lft1, rtn1b, ventx, foxh1, si:dkey-174m14.3, mapk3, vox, rpl31, gata5, or30bw1, mixl1, sult2st1, ptprna, wu:fd14c10, dap, si:ch211-197h24.6

Pathway name: Nodal signaling pathway
Danio rerio pathway, WikiPathways WP341
Classified as: Nodal signaling pathway

Pathway describing the activation of the transcription of the NODAL genes and genes that respond to that.

Diagram labels: type I; type II; BMP; TGF-beta; TNF-alpha; double unigenes; IFN-; EGF; nucleus; responsive genes; cofactors; coactivators; nodal; related
Notes on components:
- smad2 (slc52a2): Transcription factor Smad2 (smad2)
- sox32 / cas: sox32: SRY-box containing gene 32, mRNA (cDNA clone MGC:114019
- ntl (tbxta): ntl: No tail (ntl), mRNA
- oep (hoxd12a): One-eyed pinhead short form protein (oep)
- lft2 (ctsc): Signaling molecule lefty2 (lft2) (lft2)
- smad2 (sri): MAD homolog 2 (Drosophila) (smad2), mRNA (smad2)
- oep (hoxc6a): One-eyed pinhead long form protein (oep)
- oep (pdcb): One-eyed pinhead (oep), mRNA (oep)
- sox32 / cas (zgc:136254): SRY-box containing gene 32, mRNA (cDNA clone MGC:114019 IMAGE:7450460) (sox32)
- Foxh1 / sur: Forkhead box H1 (foxh1), mRNA (foxh1) - forkhead box H1 / schmalspur (sur)
- lft2: Lefty2 (lft2), mRNA (lft2)
- smad5 (tbc1d23): MAD homolog 5 (Drosophila), mRNA
- sox17: sox17: SRY-box containing gene 17, mRNA (cDNA clone MGC:91776
- neurog1 (or30bt4): Neurogenin (neurog1)
- bhik (psmb9b): Bhikhari (bhik), mRNA (bhik)
- neurog1 (shha): Neurogenin 1, mRNA (cDNA clone MGC:76812 IMAGE:6963393) (neurog1)
- smad5 (puf60b): Mad-related protein Smad5 (smad5) (smad5)
- men1 (hmgb1a): Menin (men1 gene) (men1)
- lft1 / antivin (mpz): Antivin (lft1)
- lft2 (rpe65a): Lefty2 (lft2), mRNA (lft2)
- bon / mixer (mylka): Homeodomain transcription factor Mixer (mix) (bon)
- cyc / foxa /ndr2 (tagln): Fork head domain protein FKD4 / Nodal related 2/ cyclops
- neurog1 (erh): Neurogenin 1, mRNA (cDNA clone MGC:76812 IMAGE:6963393) (neurog1)
- neurog1 (guk1b): Neurogenin 1 (neurog1), mRNA (neurog1)
- cat (plp1b): Catalase (cat)
- flh (noto): flh: Floating head (flh), mRNA
- cldnd (atp6v1h): Claudin-like gene, clone ZF-A89 (cldnd) - anosmin1 precursor
- smad5 (insl3): MAD homolog 5 (Drosophila) (smad5), mRNA (smad5)
- bon / mixer (slc6a1b): Homeodomain transcription factor Mixer (mix) (bon)
- Foxh1 / sur (wu:fj65c01): Forkhead box H1, mRNA (cDNA clone MGC:55221 IMAGE:2639305) (foxh1)
- lft1 / antivin (rtn1b): Signaling molecule lefty1 (lft1) (lft1)
- smad2 (rpl31): MAD homolog 2 (Drosophila), mRNA (cDNA clone MGC:113963 IMAGE:7395088) (smad2)
- acvr2b (or30bw1): ctivin receptor IIb (acvr2b), mRNA (acvr2b)
- acvr2a (sult2st1): Activin receptor IIA (acvr2a)
- smad2 (ptprna): Smad2 protein (smad2) (smad2)
- Foxh1 / sur (wu:fd14c10): FAST1 (fast1) (foxh1)
- smad5 (dap): MAD homolog 5 (Drosophila), mRNA
- sox32 / cas (si:ch211-197h24.6): Sox transcription factor 226D7 (sox32)
References:
- Krens SF et al. (2008) ERK1 and ERK2 MAPK are key regulators of distinct gene sets in zebrafish embryogenesis. BMC Genomics. PMID 18442396